MNXR120511: reaction in the MetaNetX namespace

Reaction: NAD(P) (MNXM137) + dimeric 9-hydroxyrubrofusarin-fuscofusarin (MNXM164734) + H2O (WATER) = NAD(P)H (MNXM162231) + fuscofusarin (MNXM164778) + O2 (MNXM735438)
Not balanced or not checked.
Compounds:
- NAD(P) (MNXM137; metacycM:NAD-P-OR-NOP), C21H25N7O14P2*, charge -1, SMILES [*]O[C@@H]1[C@H](O)[C@@H](COP(=O)([O-])OP(=O)([O-])OC[C@H]2O[C@@H]([N+]3=CC=CC(C(N)=O)=C3)[C@H](O)[C@@H]2O)O[C@H]1N1C=NC2=C(N)N=CN=C21
- dimeric 9-hydroxyrubrofusarin-fuscofusarin (MNXM164734; metacycM:CPD-18249), C30H20O12, charge 0, SMILES COC1=C(O)C2=CC3=C(C(=O)C=C(C)O3)C(O)=C2C(O)=C1C1=C(OC)C(=O)C2=CC3=C(C(=O)C=C(C)O3)C(O)=C2C1=O
- H2O (WATER; mnx:WATER), H2O, charge 0, SMILES [H]O[H]
- NAD(P)H (MNXM162231; metacycM:NADH-P-OR-NOP), C21H26N7O14P2*, charge -2, SMILES [*]O[C@@H]1[C@H](O)[C@@H](COP(=O)([O-])OP(=O)([O-])OC[C@H]2O[C@@H](N3C=CCC(C(N)=O)=C3)[C@H](O)[C@@H]2O)O[C@H]1N1C=NC2=C1N=CN=C2N
- fuscofusarin (MNXM164778; metacycM:CPD-18248), C30H20O11, charge 0, SMILES COC1=CC2=CC3=C(C(=O)C=C(C)O3)C(O)=C2C(O)=C1C1=C(OC)C(=O)C2=CC3=C(C(=O)C=C(C)O3)C(O)=C2C1=O
- O2 (MNXM735438; chebi:15379), O2, charge 0, SMILES O=O
EC numbers: 1.14.13

The same reaction in each source database:
- MetaCyc RXN-16930: fuscofusarin + NAD(P)H + H+ + dioxygen => dimeric 9-hydroxyrubrofusarin-fuscofusarin + NAD(P)+ + H2O
- ModelSEED rxn40754: O2 + H+ + NADH-P-OR-NOP + fuscofusarin = H2O + NAD-P-OR-NOP + dimeric 9-hydroxyrubrofusarin-fuscofusarin
